Increased 11β-Hydroxysteroid dehydrogenase type 1 activity leading to MASLD progression via lipogenesis-associated mitochondrial dysfunction
Adverse outcome pathway 627, AOP-Wiki. Short name: Increased 11β-HSD1 leading to MASLD via DNL-associated mitochondrial dysfunction
OECD status: Under Development

Abstract:
his adverse outcome pathway (AOP) describes a mechanistic sequence linking altered glucocorticoid receptor (GR) signaling to the progression of metabolic dysfunction–associated steatotic liver disease (MASLD) through insulin resistance–associated endoplasmic reticulum (ER) stress. Disruption of GR signaling promotes systemic insulin resistance, enhanced adipose lipolysis, and increased hepatic free fatty acid (FFA) influx, resulting in hepatocellular lipotoxicity. Lipid overload and impaired insulin signaling induce ER stress, triggering unfolded protein response activation, hepatocyte injury, and inflammatory signaling. Subsequent activation of Kupffer cells, hepatic stellate cells, and TGF-β–mediated profibrotic pathways drives collagen deposition, fibrosis, and progression to cirrhosis. This AOP provides a biologically plausible and regulatory-relevant framework for identifying endocrine-disrupting chemicals (EDCs) that promote MASLD progression through GR-mediated insulin resistance and ER stress pathways.

Events in order:
1. Molecular initiating event: Increase, 11β-Hydroxysteroid dehydrogenase type 1 activity [molecular level]
2. Key event: Increase, Cell injury/death [cellular level]
3. Key event: Increase, Hepatic intracellular active glucocorticoids [cellular level]
4. Key event: Increase, Kupffer cell activation [cellular level]
5. Key event: Increase, Glucocorticoid receptor activation [molecular level]
6. Key event: Increase, De novo lipogenesis [cellular level]
7. Key event: Increase, Transforming growth factor-beta signaling [molecular level]
8. Key event: Increase, Hepatic stellate cell activation [cellular level]
9. Key event: Increase, Hepatocellular lipotoxicity [cellular level]
10. Key event: Increase, Collagen accumulation [tissue level]
11. Key event: Increase, Mitochondrial dysfunction [cellular level]
12. Key event: Increase, Regenerative nodule formation [tissue level]
13. Adverse outcome: Increase, Steatohepatitis [organ level]
14. Adverse outcome: Increase, Liver steatosis [organ level]
15. Adverse outcome: Increase, Liver fibrosis [organ level]
16. Adverse outcome: Increase, Cirrhosis [organ level]

Causal links:
- Increase, 11β-Hydroxysteroid dehydrogenase type 1 activity -> Increase, Hepatic intracellular active glucocorticoids (adjacent)
- Increase, Cell injury/death -> Increase, Kupffer cell activation (adjacent)
- Increase, Hepatic intracellular active glucocorticoids -> Increase, Glucocorticoid receptor activation (adjacent)
- Increase, Kupffer cell activation -> Increase, Steatohepatitis (adjacent)
- Increase, Glucocorticoid receptor activation -> Increase, De novo lipogenesis (adjacent)
- Increase, Steatohepatitis -> Increase, Transforming growth factor-beta signaling (adjacent)
- Increase, De novo lipogenesis -> Increase, Liver steatosis (adjacent)
- Increase, Transforming growth factor-beta signaling -> Increase, Hepatic stellate cell activation (adjacent)
- Increase, Liver steatosis -> Increase, Hepatocellular lipotoxicity (adjacent)
- Increase, Hepatic stellate cell activation -> Increase, Collagen accumulation (adjacent)
- Increase, Hepatocellular lipotoxicity -> Increase, Mitochondrial dysfunction (adjacent)
- Increase, Collagen accumulation -> Increase, Liver fibrosis (adjacent)
- Increase, Liver fibrosis -> Increase, Regenerative nodule formation (adjacent)
- Increase, Regenerative nodule formation -> Increase, Cirrhosis (adjacent)

Taxa (evidence): human, mouse, rat

Background:
Endoplasmic reticulum (ER) stress is a central cellular stress response implicated in the progression from simple steatosis to steatohepatitis and fibrosis. In hepatocytes, insulin resistance, lipid overload, and disrupted metabolic signaling converge on the ER, overwhelming protein folding capacity and activating maladaptive unfolded protein response pathways. Chronic ER stress promotes hepatocyte injury, inflammatory signaling, and fibrogenesis.
Glucocorticoid receptor (GR) signaling plays a key role in metabolic homeostasis, insulin sensitivity, and lipid flux regulation. Altered GR signaling—whether due to dysregulation or chemical interference—can induce systemic insulin resistance, increased adipose lipolysis, and hepatic lipid influx, thereby promoting ER stress. This AOP was developed to explicitly capture ER stress as a mechanistically distinct and biologically important mediator linking GR dysregulation to MASLD progression.

Development strategy:
The AOP was developed using an expert-driven conceptual framework supported by targeted literature evaluation across endocrinology, metabolism, ER stress biology, and chronic liver disease. Initial scoping identified insulin resistance–associated ER stress as a recurring mechanistic feature in experimental and clinical MASLD progression.
Focused literature searches were conducted to identify evidence supporting:
-
GR signaling perturbation and systemic insulin resistance
-
Adipose lipolysis and hepatic FFA influx
-
Induction of ER stress by lipid overload and insulin resistance
-
ER stress–mediated hepatocyte injury and inflammatory activation
-
Fibrogenic signaling driven by TGF-β and hepatic stellate cell activation
Evidence from human studies, animal models, and mechanistic in vitro systems was prioritized, with emphasis on chronic and low-dose perturbations relevant to endocrine disruption.

Regulatory relevance (Increase, Liver steatosis):
Steatosis is a regulatory endpoint and has been used as an endpoint in many US EPA assessments, including IRIS assessments.

Regulatory relevance (Increase, Steatohepatitis):
Steatohepatitis represents a clinically recognized and pathologically defined stage of metabolic dysfunction–associated steatotic liver disease (MASLD), characterized by hepatic steatosis accompanied by hepatocellular injury and inflammation. It is a critical transition point between reversible metabolic steatosis and progressive, potentially irreversible liver pathology, including fibrosis, cirrhosis, and hepatocellular carcinoma. As such, an increase in steatohepatitis severity constitutes a biologically meaningful and adverse health outcome.
Human Health Relevance
Steatohepatitis (formerly NASH; now MASH under MASLD nomenclature) is associated with:
-
Increased risk of liver fibrosis progression
-
Elevated liver-related morbidity and mortality
-
Increased risk of hepatocellular carcinoma
-
Higher overall cardiometabolic mortality
Histologically confirmed steatohepatitis is a strong predictor of disease progression compared to simple steatosis. Therefore, regulatory concern is substantially higher once inflammatory and hepatocellular injury components are present.
Scientific Basis for Domain of Applicability
Taxonomic Applicability
The adverse outcome is highly relevant to mammals, particularly humans, due to conserved hepatic architecture, lipid metabolism, inflammatory signaling, and fibrogenic pathways. Rodent models (e.g., high-fat diet, Western diet, glucocorticoid exposure models) reliably reproduce key histopathological features of steatohepatitis, including:
-
Steatosis with hepatocyte ballooning
-
Lobular inflammation
-
Early perisinusoidal fibrosis
This cross-species concordance supports high biological plausibility within Mammalia.
Life Stage Applicability
The adverse outcome is most relevant in adolescent and adult life stages, where metabolic systems are fully developed and chronic exposure conditions can lead to progressive disease. While pediatric MASLD exists, the majority of mechanistic and regulatory evidence derives from adult populations and adult rodent models.
Sex Applicability
Steatohepatitis occurs in both males and females. Sex differences in susceptibility and progression rate have been reported, likely reflecting hormonal influences on lipid metabolism and inflammation. However, the pathological entity and its progression mechanisms are conserved across sexes.
Weight of Evidence for Adversity
The weight of evidence supporting steatohepatitis as an adverse outcome is strong based on:
-
Clinical Evidence
-
Histologically confirmed steatohepatitis predicts fibrosis progression and mortality.
-
Longitudinal human studies demonstrate increased liver-related outcomes compared to simple steatosis.
-
Pathophysiological Evidence
-
Hepatocyte ballooning reflects cellular injury and cytoskeletal disruption.
-
Inflammatory infiltration drives sustained tissue damage and fibrogenesis.
-
Cytokine and TGF-β signaling link inflammation directly to fibrosis progression.
-
Consistency Across Models
-
Reproducible induction in multiple rodent models.
-
Mechanistic concordance between experimental systems and human disease.
-
Irreversibility Consideration
-
While early steatohepatitis may be partially reversible, sustained inflammation significantly increases the probability of irreversible fibrosis.
Regulatory Relevance
An increase in steatohepatitis severity represents:
-
A clear adverse effect at the organ level
-
A progression beyond adaptive metabolic perturbation
-
A disease-defining pathological state recognized in clinical practice
From a regulatory perspective, this adverse outcome is relevant for:
-
Hazard identification
-
Chronic toxicity assessment
-
Endocrine and metabolic disruptor evaluation
-
Integration into adverse outcome pathways supporting chemical prioritization
Because steatohepatitis is a well-defined diagnostic and pathological entity with established clinical consequences, it provides a robust anchor for AOP-based risk assessment frameworks.

Regulatory relevance (Increase, Liver fibrosis):
From the OECD - GUIDANCE DOCUMENT ON DEVELOPING AND ASSESSING ADVERSE OUTCOME PATHWAYS - Series on Testing and Assessment 18: "...an adverse effect that is of regulatory interest (e.g. repeated dose liver fibrosis)"

Regulatory relevance (Increase, Cirrhosis):
An increase in cirrhosis represents:
-
A severe, adverse organ-level outcome
-
Largely irreversible structural liver damage
-
A major determinant of liver-related morbidity and mortality
From a regulatory perspective, cirrhosis constitutes a high-concern adverse outcome suitable for:
-
Chronic toxicity hazard identification
-
Chemical prioritization
-
Risk assessment frameworks
Because cirrhosis reflects irreversible architectural and functional liver impairment, it anchors the most severe end of MASLD progression within the AOP network.

Overall assessment:
This AOP is biologically plausible and supported by moderate to strong empirical evidence linking insulin resistance, ER stress, and progressive liver injury. The sequence of key events reflects conserved cellular stress and inflammatory mechanisms observed across mammalian species and aligns with established pathological features of MASLD progression.
The AOP is particularly relevant for hazard identification and prioritization of chemicals that interfere with GR signaling and metabolic regulation but may not directly target mitochondrial pathways. It is well suited for integration into AOP networks describing multiple converging routes to MASLD.

Domain of applicability:
-
Taxa: Mammals (humans and laboratory rodents)
-
Life stage: Primarily adolescents and adults
-
Sex: Applicable to both sexes; sex-specific differences may occur due to hormonal and metabolic modulation
-
Biological context: Chronic metabolic stress, insulin resistance, and endocrine perturbation
This AOP is not intended to represent acute hepatotoxicity and is most applicable to chronic exposure scenarios.

Essentiality of the key events:
Evidence supporting the essentiality of the key events includes:
-
Altered GR signaling: Experimental modulation of GR activity alters insulin sensitivity and lipid flux.
-
Insulin resistance: Genetic and pharmacological induction or attenuation of insulin resistance directly influences hepatic lipid accumulation and ER stress.
-
ER stress: Inhibition of ER stress pathways reduces hepatocyte injury, inflammation, and disease severity in experimental MASLD models.
-
Inflammatory and fibrogenic activation: Suppression of Kupffer cell activation, hepatic stellate cell activation, or TGF-β signaling attenuates fibrosis progression.
Together, these findings support the essential role of each KE in driving downstream MASLD outcomes.

Weight of evidence:
Across the KERs in this AOP:
-
Biological plausibility is strong, supported by well-characterized links between insulin resistance, lipid overload, ER stress, and liver injury.
-
Empirical support is moderate to strong, with consistent directional evidence across in vivo and in vitro models.
-
Quantitative understanding is limited, particularly regarding thresholds for ER stress–induced transition from adaptive to maladaptive responses.
Overall, the weight of evidence supports confidence in the pathway for regulatory-relevant applications.

Known modulating factors:
Modulating Factor (MF) | Influence or Outcome | KER(s) involved
Nutrient excess | Exacerbates insulin resistance and ER stress | Insulin resistance → ER stress
Lipid species composition | Modulates ER membrane stress and toxicity | Lipotoxicity → ER stress
Chaperone capacity | Influences resilience to ER stress | ER stress → cell injury
Inflammatory milieu | Amplifies hepatocyte injury and fibrosis | Cell injury → fibrosis

Quantitative considerations:
Quantitative relationships have been described for individual links between insulin resistance, lipid overload, and ER stress markers. However, integration across downstream inflammatory and fibrotic events remains limited. Accordingly, this AOP is best applied qualitatively or semi-quantitatively.

Potential applications:
This AOP may support:
-
Identification of GR-modulating chemicals that induce ER stress–mediated liver injury
-
Integration of ER stress biomarkers into MASLD-relevant testing strategies
-
Complementary assessment of non-mitochondrial stress pathways in MASLD
-
AOP network development capturing converging intracellular stress responses